Network: ADP/UDP-glucose-P2RY-GNAI/O signaling pathway
KEGG network element N01908, Homo sapiens
Type: Reference

Definition:
(ADP,UDP-glucose) -> P2RY12/13/14 -> (GNAI,GNAO) -| ADCY

Steps:
1. (ADP,UDP-glucose) activates P2RY12/13/14 (P2RY12, P2RY13, P2RY14).
2. P2RY12/13/14 activates (GNAI,GNAO) (((GNAI1, GNAI2, GNAI3), GNAO1)).
3. (GNAI,GNAO) inhibits ADCY (ADCY1, ADCY2, ADCY3, ADCY4, ADCY5, ADCY6, ADCY7, ADCY8, ADCY9).

Metabolites:
ADP (C00008)
UDP-glucose (C00029)

Genes:
P2RY12; purinergic receptor P2Y12 (GeneID 64805)
P2RY13; purinergic receptor P2Y13 (GeneID 53829)
P2RY14; purinergic receptor P2Y14 (GeneID 9934)
GNAI1; G protein subunit alpha i1 (GeneID 2770)
GNAI2; G protein subunit alpha i2 (GeneID 2771)
GNAI3; G protein subunit alpha i3 (GeneID 2773)
GNAO1; G protein subunit alpha o1 (GeneID 2775)
ADCY1; adenylate cyclase 1 (GeneID 107)
ADCY2; adenylate cyclase 2 (GeneID 108)
ADCY3; adenylate cyclase 3 (GeneID 109)
ADCY4; adenylate cyclase 4 (GeneID 196883)
ADCY5; adenylate cyclase 5 (GeneID 111)
ADCY6; adenylate cyclase 6 (GeneID 112)
ADCY7; adenylate cyclase 7 (GeneID 113)
ADCY8; adenylate cyclase 8 (GeneID 114)
ADCY9; adenylate cyclase 9 (GeneID 115)

Network maps:
Neuroactive ligand signaling (nt06544)

Pathways:
Neuroactive ligand signaling (hsa04082)

References:
Rassendren F and Audinat E. Purinergic signaling in epilepsy. J Neurosci Res 94:781-93 (2016) doi:10.1002/jnr.23770
Fischer W and Krugel U. P2Y receptors: focus on structural, pharmacological and functional aspects in the brain. Curr Med Chem 14:2429-55 (2007) doi:10.2174/092986707782023695
Huang Z et al. From purines to purinergic signalling: molecular functions and human diseases. Signal Transduct Target Ther 6:162 (2021) doi:10.1038/s41392-021-00553-z
